A compound

Properties:
- Formula: C6H8O6
- Exact mass: 176.0321
- Mol weight: 176.12

Reactions:
- 2-Dehydro-3-deoxy-D-gluconate + NADP+ <=> this compound + NADPH + H+ (R01543, EC 1.1.1.126)
- 4-Deoxy-L-erythro-hex-4-enopyranuronate <=> this compound (R13197, EC 4.2.99.25)

Classification:
- Lipids > FA  Fatty acyls > FA01 Fatty Acids and Conjugates > FA0105 Hydroxy fatty acids

Name of this compound: (4S,5S)-4,5-Dihydroxy-2,6-dioxohexanoate
KEGG compound C04471
Also called: 4-Deoxy-L-erythro-hex-5-ulosuronic acid

Cross-references:
- PubChem: 7093
- LIPIDMAPS: LMFA01050449
- PDB-CCD: V4W[PDBj]
- NIKKAJI: J2.695.102J
